MARK4 (Homo sapiens): relations recorded in HumanCyc
Pathway Commons derived these pairs by rule from the database's reactions. Any PMIDs belong to those reactions, and may not test the pair.

MARK4 catalyses a step that follows the step catalysed by OGA [PMID 11788610].